Reactions with no subsystem in an organism that the file does not name
Subsystem of OptFlux repository model iAK692, a genome-scale metabolic model of an organism that the file does not name. It holds 3 reactions.

1. SP0425
   UDP-3-O-(3-hydroxymyristoyl)-N-acetylglucosamine + H2O -> acetate + UDP-3-O-(3-hydroxytetradecanoyl)-D-glucosamine  (cytosol)
   Genes: unknown gene

2. SP0426, EC 2.3.1.-
   UDP-3-O-(3-hydroxytetradecanoyl)-D-glucosamine -> UDP-2,3-bis(3-hydroxymyristoyl)glucosamine + acyl-carrier-protein  (cytosol)
   Genes: unknown gene

3. biomtex
   biomass [cytosol] -> biomass [extra_organism]